Organism: Salmonella newport (strain SL254)

Member: Glutarate 2-hydroxylase, gene glaH (SNSL254_A2986), UniProt B4T361, EC 1.14.11.64
  glutarate + 2-oxoglutarate + O2 => (S)-2-hydroxyglutarate + succinate + CO2 [RHEA:13821]
  Cofactors: Fe(2+)
  Function: Acts as an alpha-ketoglutarate-dependent dioxygenase catalyzing hydroxylation of glutarate (GA) to L-2-hydroxyglutarate (L2HG). Functions in a L-lysine degradation pathway that proceeds via cadaverine, glutarate and L-2-hydroxyglutarate.
  Evidence for the pathway: by sequence model

Pathway: Amino-acid degradation in Salmonella newport (strain SL254).
